KLHL15
Organism: Homo sapiens
Identifier: Q96M94
Protein name: Kelch-like protein 15

Regulation collected from pathway and interaction resources:
- Binding partners, no direction known: NUDCD3 [HINT, IntAct; PMID 33961781, 25036637]

Intercellular roles and location: intracellular